Organism: Bacteroides fragilis (strain ATCC 25285 / DSM 2151 / CCUG 4856 / JCM 11019 / LMG 10263 / NCTC 9343 / Onslow / VPI 2553 / EN-2)

Sub-pathway: glycine from L-serine
Step 1 of 1: Serine hydroxymethyltransferase, gene glyA (BF2258), UniProt Q5LD58, EC 2.1.2.1
  (6R)-5,10-methylene-5,6,7,8-tetrahydrofolate + glycine + H2O = (6S)-5,6,7,8-tetrahydrofolate + L-serine [RHEA:15481]
  Cofactors: pyridoxal 5'-phosphate
  Location: Cytoplasm
  Evidence for the pathway: by sequence model

Pathway: glycine biosynthesis (amino-acid biosynthesis) in Bacteroides fragilis (strain ATCC 25285 / DSM 2151 / CCUG 4856 / JCM 11019 / LMG 10263 / NCTC 9343 / Onslow / VPI 2553 / EN-2).
